MNXR165169: reaction in the MetaNetX namespace

Reaction: UDP (MNXM1102128) + H(+) (MNXM1) + glucodigitoxigenin 3-O-beta-D-quinovoside (MNXM819570) = UDP-alpha-D-glucose (MNXM1364019) + (digitoxigenin-3beta-yl)-beta-D-quinovoside (MNXM731658)
Mass and charge balanced.
EC numbers: 2.4.1

The same reaction in each source database:
- MetaCyc RXN-20959: UDP-alpha-D-glucose + (digitoxigenin-3beta-yl)-beta-D-quinovoside => glucodigitoxigenin 3-O-beta-D-quinovoside + UDP + H+
